OR4N2 (olfactory receptor, family 4, subfamily N, member 2)
Signalling relations curated in SPIKE. Organism: Homo sapiens.

- Member of: Olfactory receptors-F4 (family)